Hexachlorophene
Rattus norvegicus, Comparative Toxicogenomics Database, MeSH D006582

Hexachlorophene results in decreased expression of mRNA:
- Bcl2, Chrnb2 (PMID 25497112)

Hexachlorophene results in decreased activity of protein:
- Hsd3b2 (PMID 36965607)

Effects on cell and tissue processes:
- Hexachlorophene results in increased apoptotic process, in Hippocampus (PMID 25497112)
